Butanoate metabolism in Saccharomyces cerevisiae S288C
Subsystem of yeast-GEM, a genome-scale metabolic model of Saccharomyces cerevisiae S288C, version 9.1.1. It holds 6 reactions and 5 genes.

- (R,R)-2,3-butanediol + NAD <=> (R)-acetoin + H+ + NADH in the cytoplasm. (R,R)-butanediol dehydrogenase (EC 1.1.1.4), encoded by BDH1 [YAL060W].
- 2 acetaldehyde => (R)-acetoin in the cytoplasm. acetaldehyde condensation (EC 4.1.1.-, 4.1.1.1, 4.1.1.43, 4.1.1.74), encoded by PDC6 [YGR087C] or PDC1 [YLR044C] or PDC5 [YLR134W]. PMID 12902239.
- H+ + NADH + diacetyl => (R)-acetoin + NAD in the cytoplasm. (R)-Acetoin:NAD+ oxidoreductase (EC 1.1.1.303), encoded by BDH2 [YAL061W]. added after new annotation (PR #142) | rxnDirection curated (PR #227)
- NAD [nucleus] + (R)-acetoin [nucleus] <=> H+ [cytoplasm] + diacetyl [nucleus] + NADH [nucleus]. Probable diacetyl reductase [(R)-acetoin forming] 2 (EC 1.1.1.303), encoded by BDH2 [YAL061W]. added after new annotation (PR #142)
- ATP + coenzyme A + acetoacetate => acetoacetyl-CoA + AMP + diphosphate in the cytoplasm. Acetoacetate:CoA ligase (AMP-forming) (EC 6.2.1.16), no gene assigned. added after the Biolog update (PR #149); rhea:16117;acetoacetate_C Source
- NAD + meso-2,3-butanediol <=> H+ + NADH + acetoin in the cytoplasm. meso-2,3-butanediol dehydrogenase (EC 1.1.1.-), encoded by BDH2 [YAL061W] or BDH1 [YAL060W]. New rxns from databases curation (PR #304)

Genes: BDH1, PDC6, PDC1, PDC5, BDH2